FLCN (folliculin)
Homo sapiens, CollecTRI2

Regulator class: other regulator or complex
Content: signed links from curated resources and from text mining of abstracts (ExTRI2); counts in brackets are statements of an increase or a decrease

Activated targets (12):
- SOX9 (SRY-box transcription factor 9): GOA; PMID 21209915
- SMAD3 (SMAD family member 3): GOA; PMID 20573232
- TGFB2 (transforming growth factor beta 2): GOA; PMID 20573232
- INHBA (inhibin subunit beta A): GOA; PMID 20573232
- VCAM1 (vascular cell adhesion molecule 1): GOA; PMID 21209915
- CDH13 (cadherin 13): GOA; PMID 21209915
- FYN (FYN proto-oncogene, Src family tyrosine kinase): GOA; PMID 21209915
- DCDC2 (doublecortin domain containing 2): GOA; PMID 21209915
- TNC (tenascin C): GOA; PMID 21209915
- CD8A (CD8 subunit alpha): GOA; PMID 21209915
- THBS1 (thrombospondin 1): GOA; PMID 20573232
- FABP3 (fatty acid binding protein 3): GOA; PMID 21209915

Repressed targets (16):
- ASAH1 (N-acylsphingosine amidohydrolase 1): GOA; PMID 21209915
- NDUFS8 (NADH:ubiquinone oxidoreductase core subunit S8): GOA; PMID 23150719
- CDH1 (cadherin 1): GOA; PMID 21209915
- ACP5 (acid phosphatase 5, tartrate resistant): GOA; PMID 21209915
- FNIP2 (folliculin interacting protein 2): GOA; PMID 21209915
- TFE3 (transcription factor binding to IGHM enhancer 3): GOA; PMID 21209915
- GPNMB (glycoprotein nmb): GOA; PMID 21209915
- ANGPT2 (angiopoietin 2): GOA; PMID 23150719
- UCP3 (uncoupling protein 3): GOA; PMID 23150719
- DDIT3 (DNA damage inducible transcript 3): GOA; PMID 23150719
- SULT1C2 (sulfotransferase family 1C member 2): GOA; PMID 21209915
- COX5A (cytochrome c oxidase subunit 5A): GOA; PMID 23150719
- GREM1 (gremlin 1, DAN family BMP antagonist): GOA; PMID 20573232
- PPARGC1A (PPARG coactivator 1 alpha): GOA; PMID 23150719
- PDK4 (pyruvate dehydrogenase kinase 4): GOA; PMID 23150719
- VEGFB (vascular endothelial growth factor B): GOA; PMID 23150719
